A lipid-related gene of Macaca mulatta (LIPID MAPS Proteome Database).

Together, these records describe PIP5K1A, phosphatidylinositol-4-phosphate 5-kinase, type I, alpha (Macaca mulatta).